MNXR205060: reaction in the MetaNetX namespace

Reaction: diphosphate (MNXM11) + all-cis-12,15,18,21-tetracosatetraenoyl-CoA (MNXM1560356) + AMP (MNXM728294) = 12Z,15Z,18Z,21Z-Tetracosatetraenoic Acid (MNXM1560476) + ATP (MNXM3) + CoA (MNXM727276)
Mass and charge balanced.
Compounds:
- diphosphate (MNXM11; chebi:33019), HO7P2, charge -3, SMILES [H]OP(=O)([O-])OP(=O)([O-])[O-]
- all-cis-12,15,18,21-tetracosatetraenoyl-CoA (MNXM1560356; vmhM:CE4855), C45H70N7O17P3S, charge -4, SMILES CCC=CCC=CCC=CCC=CCCCCCCCCCCC(=O)SCCN=C([O-])CCN=C([O-])C(O)C(C)(C)COP(=O)(O)OP(=O)(O)OCC1OC(N2C=NC3=C(N)N=CN=C32)C(O)C1OP(=O)([O-])[O-]
- AMP (MNXM728294; chebi:456215), C10H12N5O7P, charge -2, SMILES NC1=NC=NC2=C1N=CN2[C@@H]1O[C@H](COP(=O)([O-])[O-])[C@@H](O)[C@H]1O
- 12Z,15Z,18Z,21Z-Tetracosatetraenoic Acid (MNXM1560476; vmhM:M00315), C24H39O2, charge -1, SMILES CCC=CCC=CCC=CCC=CCCCCCCCCCCC(=O)[O-]
- ATP (MNXM3; chebi:30616), C10H12N5O13P3, charge -4, SMILES NC1=NC=NC2=C1N=CN2[C@@H]1O[C@H](COP(=O)([O-])OP(=O)([O-])OP(=O)([O-])[O-])[C@@H](O)[C@H]1O
- CoA (MNXM727276; chebi:57287), C21H32N7O16P3S, charge -4, SMILES CC(C)(COP(=O)([O-])OP(=O)([O-])OC[C@H]1O[C@@H](N2C=NC3=C2N=CN=C3N)[C@H](O)[C@@H]1OP(=O)([O-])[O-])[C@@H](O)C(=O)NCCC(=O)NCCS

The same reaction in each source database:
- VMH HMR_0393: ATP + Coenzyme A + 12Z,15Z,18Z,21Z-Tetracosatetraenoic Acid => AMP + Diphosphate + all-cis-12,15,18,21-tetracosatetraenoyl-CoA
